MNXR175311: arylamine dehydrogenase

Reaction: an aromatic aldehyde (MNXM5058) + NH4(+) (MNXM729302) + 2 Reduced-Azurins (MNXM734755) = Aralkylamines (MNXM730124) + 2 Oxidized-Azurins (MNXM731171) + H2O (WATER)
Not balanced or not checked.
Compounds:
- an aromatic aldehyde (MNXM5058; chebi:33855), CHO*, charge 0, SMILES [*]C=O
- NH4(+) (MNXM729302; chebi:28938), H4N, charge 1, SMILES [H][N+]([H])([H])[H]
- Reduced-Azurins (MNXM734755; seedM:cpd28065)
- Aralkylamines (MNXM730124; seedM:cpd22389), CH5N*, charge 1, SMILES [*]C([H])([H])[N+]([H])([H])[H]
- Oxidized-Azurins (MNXM731171; seedM:cpd27741)
- H2O (WATER; mnx:WATER), H2O, charge 0, SMILES [H]O[H]
EC numbers: 1.4.9.2 (aralkylamine dehydrogenase (azurin))

The same reaction in each source database:
- ModelSEED rxn19177 (arylamine dehydrogenase; ARALKYLAMINE-DEHYDROGENASE-RXN.c; aralkylamine dehydrogenase (azurin); aralkylamine:(acceptor) oxidoreductase (deaminating); aralkylamine:azurin oxidoreductase (deaminating); aromatic amine dehydrogenase; tyramine dehydrogenase): H2O + Aralkylamines + 2 Oxidized-Azurins = NH3 + 2 H+ + Aryl-Aldehyde + 2 Reduced-Azurins
- ModelSEED rxn19178 (arylamine dehydrogenase; ARALKYLAMINE-DEHYDROGENASE-RXN.p; aralkylamine dehydrogenase (azurin); aralkylamine:(acceptor) oxidoreductase (deaminating); aralkylamine:azurin oxidoreductase (deaminating); aromatic amine dehydrogenase; tyramine dehydrogenase): H2O + Aralkylamines + 2 Oxidized-Azurins = NH3 + 2 H+ + Aryl-Aldehyde + 2 Reduced-Azurins
- ModelSEED rxn44189: H2O + Aralkylamines + 2 Oxidized-Azurins = 2 H+ + NH4+ + Aryl-Aldehyde + 2 Reduced-Azurins
